Automatic matches of the figure's words to Homo sapiens gene names (unchecked): NECTIN1, NR1I2, ATP6AP2, BPIFA4P, IFNA1

Caption: Host genes and genomes are closely related to avian leukosis virus (ALV) resistance. A Nucleic acids derived from ERVs can be considered as a type of pattern recognition receptors, which can recognize its complementary exogenous viral RNA and trigger a more specific immune response; B Small RNA molecules derived from ERVs, such as miRNA, piRNA, and lncRNA, can modulate the antiviral immune response in a direct manner; C ERVs-derived proteins modulate the antiviral immune response; D ERVs-derived proteins interfere with the receptors of exogenous viruses; E The retroviral elements of ERVs regulate host immune gene expression; F ALV invades the host by binding to the receptors on the host cell membrane; G IFNs bind their cognate receptors to induce ISGs through the JAK/STAT pathway after ALV infection; H Immune-related factors in the host genome can promote or inhibit virus replication after ALV infection; I Using gene editing methods to knock out the viral receptor gene or screen individuals with mutations in viral receptor gene, there is no viral receptor on the host cell membrane, ALV cannot bind to the receptor and infect the host, and the host will also acquire resistant to ALV
Paper: Advances on genetic and genomic studies of ALV resistance. Guodong Mo, et al. J Anim Sci Biotechnol. 2022;13:123. PMC9550310, F1
Pathway figure: Advances on genetic and genomic studies of ALV resistance
